Oryzalide A biosynthesis

Organism: Oryza sativa
Source: Plant Reactome R-OSA-9610720; GO: diterpene phytoalexin biosynthetic process (GO:0051502)

Oryzalide A is a diterpenoid phytoalexin synthesized in response to pathogen attack. The enzyme ent-isokaurene synthase is very stereospecific and a single amino acid change in active site of enzyme leads to production of different product from same substrate. The last reaction is catalyzed by ent-isokaurene-C2-hydroxylase to produce ent-2α-hydroxyisokaurene which further converts into oryzalide A.
PMID: 16861806, 17141283, 17634747, 21985968

Parent pathway: Secondary metabolism

Steps in order:

1. ent-isokaurene biosynthesis
ent-copalyl diphosphate => diphosphate + ent-isokaurene
Location: plastid stroma
Enzyme or catalyst: ent-isokaurene synthase (KSL6), ent-isokaurene synthase activity
Where:
  ent-copalyl diphosphate = 5beta,9alpha,10alpha-labda-8(20),13-dien-15-yl diphosphate
Next: step 2

2. ent-2alpha-hydroxyisokaurene biosynthesis
NADPH + O2 + ent-isokaurene => H2O + NADP+ + ent-2α-hydroxyisokaurene
Location: plastid stroma
Enzyme or catalyst: ent-isokaurene C2-hydroxylase (CYP71Z6) [plastid membrane], ent-isokaurene C2-hydroxylase activity (EC 1.14.14.76)
Where:
  ent-2α-hydroxyisokaurene = 2beta-hydroxy-ent-isokaurene
Next: step 3

3. Conversion of ent-2alpha-hydroxykaurene to Oryzalide A
ent-2α-hydroxyisokaurene => Oryzalide A
Location: plastid stroma

Members (2): CYP71Z6, KSL6